Molecular hydrogen reducing intestinal I/R injury
Molecular Hydrogen Therapy: Mechanisms, Delivery Methods, Preventive, and Therapeutic Application. Jiayi Jin, et al. MedComm (2020). 2025 May;6(5). PMC12035766, F4

Mechanisms of molecular hydrogen reducing intestinal I/R injury. During intestinal I/R injury, bacteria, endotoxin, and reactive oxygen species enter the circulatory system and activate NF‐κB expression, leading to increased levels of TF, p‐NF‐κ B p65, NLRP3, Caspase‐1, and inflammatory factors. Hydrogen inhibits TNF‐α while elevating TF levels. This inhibition prevents the deleterious cycle of the inflammatory cascade and coagulation system activation by blocking the NF‐κB signaling pathway and its downstream molecule NLRP3 inflammatory vesicle expression. Furthermore, hydrogen reduces intestinal I/R damage by upregulating the expression of IGF‐1, PI3K, AKT, and mTOR proteins and downregulating the expression of miR‐199a‐3p. In summary, hydrogen ameliorates intestinal I/R injury by suppressing the NF‐κB/NLRP3 signaling pathway

Automatic matches of the figure's words to Homo sapiens gene names (unchecked): TAM, IRAK1, IRAK4, TAB2, TF, GSDMD, PTEN, PDK1
